# sterol carrier protein 2
KEGG ortholog K08764
Symbol: SCP2, SCPX
EC: 2.3.1.176

Reactions catalysed
Propanoyl-CoA + Choloyl-CoA <=> CoA + 3alpha,7alpha,12alpha-Trihydroxy-5beta-24-oxocholestanoyl-CoA (R03719)
Propanoyl-CoA + Chenodeoxycholoyl-CoA <=> CoA + 3alpha,7alpha-Dihydroxy-5beta-24-oxocholestanoyl-CoA (R04811)
(4Z,7Z,10Z,13Z,16Z,19Z)-Docosahexaenoyl-CoA + Acetyl-CoA <=> CoA + (6Z,9Z,12Z,15Z,18Z,21Z)-3-Oxotetracosahexaenoyl-CoA (R07937)
(4Z,7Z,10Z,13Z,16Z)-Docosapentaenoyl-CoA + Acetyl-CoA <=> CoA + (6Z,9Z,12Z,15Z,18Z)-3-Oxotetracosapentaenoyl-CoA (R07953)

Pathways
Primary bile acid biosynthesis (map00120)
Biosynthesis of unsaturated fatty acids (map01040)
Metabolic pathways (map01100)
Fatty acid metabolism (map01212)
PPAR signaling pathway (map03320)
Peroxisome (map04146)

Modules
Bile acid biosynthesis, cholesterol => cholate/chenodeoxycholate (M00104)
beta-Oxidation, peroxisome, VLCFA (M00861)
beta-Oxidation, peroxisome, tri/dihydroxycholestanoyl-CoA => choloyl/chenodeoxycholoyl-CoA (M00862)

Diseases
Peroxisomal beta-oxidation enzyme deficiency (H00407)
Leukoencephalopathy with dystonia and motor neuropathy (H00874)

Functional classification
Enzymes > 2. Transferases > 2.3  Acyltransferases > 2.3.1  Transferring groups other than aminoacyl groups > 2.3.1.176  propanoyl-CoA C-acyltransferase

Genes in model organisms
Homo sapiens (human): SCP2
Mus musculus (house mouse): Scp2
Drosophila melanogaster (fruit fly): ScpX, CG17597
Caenorhabditis elegans (nematode): daf-22
Rattus norvegicus (rat): Scp2
Danio rerio (zebrafish): scp2a

Cross-references
GO: 0033814

References
Russell DW. The enzymes, regulation, and genetics of bile acid synthesis. Annu Rev Biochem 72:137-74 (2003) doi:10.1146/annurev.biochem.72.121801.161712
Stanley WA et al. Recognition of a functional peroxisome type 1 target by the dynamic import receptor pex5p. Mol Cell 24:653-63 (2006) doi:10.1016/j.molcel.2006.10.024
Ferdinandusse S et al. Identification of the peroxisomal beta-oxidation enzymes involved in the biosynthesis of docosahexaenoic acid. J Lipid Res 42:1987-95 (2001)
